URGCP (Homo sapiens): relations recorded in Comparative Toxicogenomics Database
Gene-to-gene relations here were derived automatically, often by joining two papers through a shared chemical. They need not mean that one gene acts on the other.

URGCP has its expression controlled by NOG [PMID 27188386].
URGCP is affected by 2-methylcholine [PMID 21179406]; FR900359 [PMID 37730182]; N(alpha)-methyl-L-tryptophan [PMID 31054353]; aflatoxin B1 [PMID 27153756]; aristolochic acid A [PMID 33212167]; benzo[a]pyrene [PMID 27901495]; bisphenol A [PMID 25181051, 33221593, 36232920]; dorsomorphin [PMID 27188386]; doxorubicin [PMID 29803840]; iron dichloride [PMID 35984750]; lead(0) [PMID 28903495]; paracetamol [PMID 21420995, 22230336]; valproic acid [PMID 25979313, 29154799]; vorinostat [PMID 26272509, 27188386].